Possible Homo sapiens genes, matched automatically to the figure's text: DAO, BDNF, MPI, SRF, FAS, DAXX, MAX, CD14, TAB2, ECSIT, NLK

Caption: Figure 6. Schematic representation of the MAPK pathways that is upregulated in MCF-7 cells upon treatment with compound 2b (N-decyl-N-[3-methoxy-4-hydroxybenzyl]-3-[3,4-dihydroxyphenyl] propanamide). DAVID Bioinformatic resource (http://david.abcc.ncifcrf.gov/), the KEGG Pathways. The KEGG (Kyoto Encyclopedia of Genes and Genomes) MAPK pathway map can be found online at http://www.genome.jp/kegg/. Stars denote genes which exhibited altered expression upon antioxidant treatment.
Paper: Novel antioxidants are not toxic to normal tissues but effectively kill cancer cells. Anna Kovalchuk, et al. Cancer Biol Ther. 2013 Oct 1;14(10):907-915. PMC3926887, F6
Pathway figure: Novel antioxidants are not toxic to normal tissues but effectively kill cancer cells
